Assembly of a signaling complex during RBC invasion

Organism: Plasmodium falciparum 3D7
Source: Malaria Parasite Metabolic Pathways (MPMP)

Category: Cell-Cell Interactions > Invasion

Roles in the map and the genes that fill them:
- 14-3-3I: PF3D7_0818200 (14-3-3 protein)
- CDPK1 (EC 2.7.11.1): PF3D7_0217500 (Calcium-dependent protein kinases; CDPK1)
- PKAc (EC 2.7.11.11): PF3D7_0934800 (cAMP-dependent protein kinase catalytic subunit)
- PKAr (EC 2.7.11.11): PF3D7_1223100 (cAMP-dependent protein kinase regulatory subunit)
